EC 2.4.1.221: peptide-O-fucosyltransferase (BRENDA) (part 1 of 2)
Reaction: transfers an alpha-L-fucosyl residue from GDP-beta-L-fucose to the serine hydroxy group of a protein acceptor
Class: Transferases > Glycosyltransferases > Hexosyltransferases
Synonyms: alpha-6-fucosyltransferase, core alpha6FucT, fucosyltransferase, guanosine diphosphofucose-glycoprotein, GDP-fucose glycoprotein fucosyltransferase, GDP-fucose protein O-fucosyltransferase, GDP-fucose:polypeptide fucosyltransferase, GDP-L-fucose-glycoprotein fucosyltransferase, GDP-L-fucose:polypeptide fucosyltransferase, glycoprotein fucosyltransferase, guanosine diphosphofucose-glycoprotein fucosyltransferase, N-acetyl-beta-D-glucosaminide alpha1-->6-fucosyltransferase, N-glycan alpha-6-fucosyltransferase, O-fucosyltransferase, O-fucosyltransferase 1, O-fucosyltransferase O-fut 1, O-fucT-1, O-fut1, OFUT1, OFUTI, Pofut1, POFUT2, protein O-fucosyltransferase 1, protein O-fucosyltransferase 2, protein O-fucosyltransferases 1, protein O-fucosyltransferases 2
KEGG pathways: Other types of O-glycan biosynthesis

Hofsteenge, J.; Huwiler, K.G.; Bacik B.; Hess, D.; Lawler, J.; Mosher, D.F.; Peter-Katalinic, J. C-mannosylation and o-fuxosylation of the thrombospondin type 1 module (2001), J. Biol. Chem., 276, 6485-6498.
Organisms: Homo sapiens
Substrates and products: O-fucosylation of thrombospondin-1 at Ser 377, Thr 432 and Thr 489; products: (not stated)

Wang, Y.; Lee, G.F.; Kelley, R.F.; Spellman, M.W. Identification of a GDP-L-fucose:polypeptide fucosyltransferase and enzymic addition of O-linked fucose to EGF domains (1996), Glycobiology, 6, 837-842.
Organisms: Cricetulus griseus, Rattus norvegicus
Protein: Chinese hamster, CHO cells [Cricetulus griseus]; rat [Rattus norvegicus]
Substrates and products: links fucose through an O-glycosidic linkage to a conserved serine or threonine residue in of the EGF-1 domain of human factor VII, various synthetic peptides serve as substrates [Cricetulus griseus, Rattus norvegicus]
Metals and ions: Ca2+ (2fold increase at 10 mM) [Cricetulus griseus, Rattus norvegicus]; Mn2+ (10fold increase at 50 mM, 4fold increase at 10 mM) [Cricetulus griseus, Rattus norvegicus]
Localisation: membrane [Cricetulus griseus, Rattus norvegicus]
Source tissue: CHO cell [Cricetulus griseus]; liver [Cricetulus griseus, Rattus norvegicus]
Purification: partial [Cricetulus griseus]

ang, Y.; Shao, L.; Shi, S.; Harris, R.J.; Spellman, M.W.; Stanley, P.; Haltiwanger, R.S. Modification of epidermal growth factor-like repeats with O-fucose. Molecular cloning and expression of a novel GDP-fucose protein O-fucosyltransferase (2001), J. Biol. Chem., 276, 40338-40345.
Organisms: Candida elegans, Drosophila melanogaster, Homo sapiens, Mus musculus
Protein: POFUT1 (Q9H488) [Homo sapiens]; Pofut1 (Q91ZW2) [Mus musculus]
Substrates and products: GDP-beta-L-fucose + factor VII EGF -> ? [Homo sapiens]; adds o-fucose to epidermal growth factor-like repeats [Homo sapiens]
KM: 0.004 mM for GDP-beta-L-fucose [Homo sapiens]; 0.006 mM for factor VII EGF [Homo sapiens]
Source tissue: heart [Homo sapiens]; gene is widely expressed in human tissues [Homo sapiens]

Wang, Y.; Spellman, M.W. Purification and characterization of a GDP-fucose:polypeptide fucosyltransferase from Chinese hamster ovary cells (1998), J. Biol. Chem., 273, 8112-8118.
Organisms: Cricetulus griseus
Protein: Chinese hamster, CHO cells
Substrates and products: GDP-beta-L-fucose + factor VII EGF -> ?; fucosylates various synthetic peptides of EGF-1 domain of human factor VII, GDP-mannose, UDP-glucose, UDP-N-acetylglucosamine, UDP-galactose, UDP-H-acetylgalactosamine and UDP-xylose can replace GDP-fucose
Metals and ions: Mn2+ (17fold increase at 50 mM)
Inhibitors (-): factor VII EGF-1 (inhibition above 0.015 mM)
KM: 0.006 mM for GDP-beta-L-fucose; 0.015 mM for factor VII EGF
Specific activity: 0.784 µmol/min/mg
Source tissue: CHO cell
Post-translational modification: glycoprotein (glycoprotein with more than one high mannose type oligosaccharide chain)
Molecular weight: 44000 Da (SDS-PAGE)
pH optimum: 7 (assay at)
pH range: 5.5-8
Temperature optimum: 37 °C (assay at)

Okajima, T.; Xu, A.; Irvine, K.D. Modulation of notch-ligand binding by protein O-fucosyltransferase 1 and fringe (2003), J. Biol. Chem., 278, 42340-42345.
Organisms: Drosophila melanogaster
Variants: down-regulation of enzyme by RNA interference in Notch-secreting cells inhibits both Delta-Notch and Serrate-Notch binding. Overexpression of enzyme in cultured cells increases Serrate-Notch binding but inhibits Delta-Notch binding
Names used: OFUT1

Luo, Y.; Haltiwanger, R.S. O-fucosylation of notch occurs in the endoplasmic reticulum (2005), J. Biol. Chem., 280, 11289-11294.
Organisms: Homo sapiens
Protein: recombinant protein expressed in COS-1 cells
Natural substrates and products: may be involved in intracellular quality control
Localisation: endoplasmic reticulum; soluble
Post-translational modification: contains a KDEL-like sequence at the C-terminus for retention in the endoplasmic reticulum

Shi, S.; Stanley, P. Protein O-fucosyltransferase 1 is an essential component of Notch signaling pathways (2003), Proc. Natl. Acad. Sci. USA, 100, 5234-5239.
Organisms: Mus musculus
Natural substrates and products: enzyme is an essential core member of Notch signaling pathways in mammals
Variants: enzyme deletion mutant, mouse embryose lacking enzyme die at midgestation with severe defects in somitogenesis, vasculinogenesis, cardiogenesis, and neurogenesis

Okajima, T.; Xu, A.; Lei, L.; Irvine, K.D. Chaperone activity of protein O-fucosyltransferase 1 promotes notch receptor folding (2005), Science, 307, 1599-1603.
Organisms: Drosophila melanogaster
Organism: enzyme has a distinct chaperone activity for Notch proteins independent of its enzymic activity

Sasamura, T.; Sasaki, N.; Miyashita, F.; Nakao, S.; Ishikawa, H.O.; Ito, M.; Kitagawa, M.; Harigaya, K.; Spana, E.; Bilder, D.; Perrimon, N.; Matsuno, K. neurotic, a novel maternal neurogenic gene, encodes an O-fucosyltransferase that is essential for Notch-Delta interactions (2003), Development, 130, 4785-4795.
Organisms: Drosophila melanogaster
Protein: Ofut1 (Q9V6X7)
Natural substrates and products: essential for Notch signaling
Variants: enzyme disruption mutant, enzyme is essential for Notch signaling, Fringe function, for physical interaction of Notch with its ligand Delta, and lateral inhibition during neuroblast segregation

Speer, N.J.; Tang, S.J.; Miller, T.; Chiang, T.C. Coherent electronic fringe structure in incommensurate silver-silicon quantum wells (2006), Science, 314, 804-806.
Organisms: Drosophila sp. (in: flies)
Substrates and products: enzyme that glycosylates epidermal growth factorlike domains of Notch, also has a distinct Notch chaperone activity
Localisation: endoplasmic reticulum (retention in the ER is required for normal OFUT1 function in vivo)
Names used: OFUT1; protein O-fucosyltransferase 1

Okajima, T.; Reddy, B.; Matsuda, T.; Irvine, K.D. Contributions of chaperone and glycosyltransferase activities of O-fucosyltransferase 1 to Notch signaling (2008), BMC Biol., 6, 1-10.
Organisms: Drosophila melanogaster
Variants: R254A (expression of a mutant, Ofut1R245A, lacking fucosyltransferase activity, rescues the requirement for Ofut1 in embryonic neurogenesis. Lack of requirement for O-fucosylation is further supported by the absence of embryonic phenotypes in Gmd mutants, which lack all forms of fucosylation. Requirements for O-fucose during imaginal development are evaluated by characterizing clones of cells expressing only Ofut1R245A. These clones phenocopy fringe mutant clones, indicating that the absence of O-fucose is functionally equivalent to the absence of elongated O-fucose)
Application: molecular biology (O-fucosylation is dispensable for many Notch signaling events during Drosophila development)
Names used: O-fucosyltransferase 1; OFUTI

Sasamura, T.; Ishikawa, H.O.; Sasaki, N.; Higashi, S.; Kanai, M.; Nakao, S.; Ayukawa, T.; Aigaki, T.; Noda, K.; Miyoshi, E.; Taniguchi, N.; Matsuno, K. The O-fucosyltransferase O-fut1 is an extracellular component that is essential for the constitutive endocytic trafficking of Notch in Drosophila (2007), Development, 134, 1347-1356.
Organisms: Drosophila melanogaster
Variants: analysis of O-fut 1 homozygous mutant cells shows that O-fut1 is required for the endocytic transportation of Notch to the early endosome which is shown to be independent of the O-fucosyltransferase activity of O-fut1; O-fut 1 overexpression and analysis of O-fut 1 homozygous mutant cells indicates that O-fut 1 promotes the turnover of Notch, which consequently downregulates Notch signaling; O-fut1 protein added to conditioned medium and endocytosed is sufficient to rescue normal Notch transportation to the early endosome in O-fut1 knockdown cells
Names used: O-fucosyltransferase O-fut 1; OFUT1

Sasaki, N.; Sasamura, T.; Ishikawa, H.O.; Kanai, M.; Ueda, R.; Saigo, K.; Matsuno, K. Polarized exocytosis and transcytosis of Notch during its apical localization in Drosophila epithelial cells (2007), Genes Cells, 12, 89-103.
Organisms: Drosophila melanogaster
Variants: using O-fut I knock out mutants it is shown that the localization of Notch in the region from the subapical complex (SAC) to the apical portion of the adherens junctions (AJs) depends on its O-fucosylation
Names used: O-fut1

Chigira, Y.; Oka, T.; Okajima, T.; Jigami, Y. Engineering of a mammalian O-glycosylation pathway in the yeast Saccharomyces cerevisiae: production of O-fucosylated epidermal growth factor domains (2008), Glycobiology, 18, 303-314.
Organisms: Homo sapiens
Variants: an artificial O-glycosylation pathway to produce an O-fucosylated epidermal growth factor (EGF) domain in Saccharomyces cerevisiae is generated. The in vivo O-fucosylation system is constructed via expression of genes that encode protein O-fut1 and the EGF domain, along with genes whose protein products convert cytoplasmic GDP-mannose to GDP-fucose
Application: molecular biology (engineering of an O-fucosylation system in yeast provides a powerful tool for producing proteins with homogenous carbohydrate chains. Such proteins can be used for the analysis of substrate specificity and the production of antibodies that recognize O-glycosylated EGF domains)
Names used: O-fucosyltransferase 1; O-fucT-1

Kim, M.L.; Chandrasekharan, K.; Glass, M.; Shi, S.; Stahl, M.C.; Kaspar, B.; Stanley, P.; Martin, P.T. O-fucosylation of muscle agrin determines its ability to cluster acetylcholine receptors (2008), Mol. Cell. Neurosci., 39, 452-464.
Organisms: Mus musculus
Substrates and products: GDP-Fuc + biotin-DHPCTQALGNPCLNGGSCVPREATYECLCPGGFSGLHCEKG -> ? (peptide of the fourth EGF domain of agrin (EGF4) is used as an acceptor substrate with biotin conjugated at the N-terminus)
Source tissue: brain; C2C12 cell; muscle
Variants: deletion of Pofut1 in cultured primary myotubes and in adult skeletal muscle increases acetylcholine receptor aggregation; S1726A (mutant protein shows no activity, loss of O-fucosylation causes a gain of function for muscle agrin such that it stimulates acetylcholine receptors, clustering and MuSK phosphorylation in cultured myotubes at levels normally only found with the neural splice form)
pH optimum: 7 (assay at)
Temperature optimum: 37 °C (assay at)
Names used: Pofut1; protein O-fucosyltransferase 1

Okamura, Y.; Saga, Y. Notch signaling is required for the maintenance of enteric neural crest progenitors (2008), Development, 135, 3555-3565.
Organisms: Mus musculus
Function: malfunction (neural crest cell-specific Pofut1-knockout mice die within 1 day of birth, accompanied by a defect of enteric nervous system development. Sox10 expression is decreased in Pofut1-null enteric neural crest cells, whereas the number of enteric neural crest cells that express Mash1, a potent repressor of Sox10, is increased in the Pofut1-null mouse. Enteric neural crest cells lacking Pofut1 show premature neurogenesis and a decrease in the number of glial progenitors)
Source tissue: embryo; neural crest
Names used: O-fucosyltransferase 1; Pofut1

Guilmeau, S.; Flandez, M.; Bancroft, L.; Sellers, R.; Tear, B.; Stanley, P.; Augenlicht, L. Intestinal deletion of Pofut1 in the mouse inactivates notch signaling and causes enterocolitis (2008), Gastroenterology, 135, 849-860.
Organisms: Mus musculus
Function: malfunction (Pofut1 deletion inactivates Notch signaling, giving rise to smaller but viable mice. Dysplastic foci in Pofut1-deficient small intestine with occasional progression to tumor formation. Inactivation of Pofut1 leads to intestinal inflammation. Mucus hypersecretion upon Pofut1 inactivation is accompanied by alteration of the mucus-associated flora, which likely contributes to the development of enterocolitis)
Source tissue: colon; intestine
Names used: Pofut1; protein O-fucosyltransferase 1

Stanley, P.; Guidos, C.J. Regulation of Notch signaling during T- and B-cell development by O-fucose glycans (2009), Immunol. Rev., 230, 201-215.
Organisms: Cricetulus griseus, Drosophila sp. (in: flies), Mus musculus
Substrates and products: GDP-L-fucose + Notch -> ? (Pofut1 transfers fucose in the endoplasmic reticulum, transfers fucose to Ser or Thr residues of epidermal growth factor-like repeats) [Mus musculus]
Function: malfunction (CHO cells lacking Pofut1 express Notch receptors on the cell surface at similar levels to wild-type cells) [Cricetulus griseus]; malfunction (deletion of Pofut1 leads to global defects in Notch signaling and death of mice at E9.5, with a phenotype consistent with inactivation of signaling by the four Notch receptors. Embryonic stem cells lacking Pofut1 express Notch receptors on the cell surface at similar levels to wild-type cells. In mouse somites, there is evidence of altered Notch trafficking in the absence of Pofut1, consistent with reduced cell surface expression) [Mus musculus]
Localisation: cell surface (OFUT1 may be a chaperone of Notch that is necessary for retaining Notch at the cell surface once it has traversed the secretory pathway) [Drosophila sp. (in: flies)]; endoplasmic reticulum [Mus musculus]; endoplasmic reticulum (OFUT1 may be a chaperone of Notch that is necessary for escorting Notch out of the endoplasmic reticulum) [Drosophila sp. (in: flies)]
Source tissue: CHO cell [Cricetulus griseus]; embryonic stem cell [Mus musculus]
Names used: O-fucosyltransferase 1 [Cricetulus griseus, Drosophila sp. (in: flies), Mus musculus]; OFUT1 [Drosophila sp. (in: flies)]; Pofut1 [Cricetulus griseus, Mus musculus]

Okajima, T.; Matsuura, A.; Matsuda, T. Biological functions of glycosyltransferase genes involved in O-fucose glycan synthesis (2008), J. Biochem., 144, 1-6.
Organisms: Drosophila sp. (in: flies), Mus musculus
Function: malfunction (loss of OFUT1 results in the phenotype that is characteristic of Notch loss of function. Loss of OFUT1 leads to the loss of cell surface expression and the intracellular accumulation of Notch receptors. Secretion of Notch is impaired in OFUT1-depleted S2 cells and the abnormal endoplasmic reticulum accumulation of Notch receptors is observed in Ofut1 mutant clones in Drosophila wing imaginal discs) [Drosophila sp. (in: flies)]; malfunction (loss of Pofut1 results in the phenotype that is characteristic of Notch loss of function) [Mus musculus]; physiological function (is essential for Notch signalling) [Mus musculus]; physiological function (is essential for Notch signalling. Ability of OFUT1 to promote Notch secretion does not depend on its enzyme activity, suggesting the chaperon-like role of OFUT1) [Drosophila sp. (in: flies)]
Localisation: cell surface (OFUT1 associates with Notch at the cell surface and promotes the constitutive endocytosis of Notch receptors) [Drosophila sp. (in: flies)]; endoplasmic reticulum (OFUT1 is required for the correct folding of Notch receptors in the endoplasmic reticulum and their subsequent trafficking to the cell surface) [Drosophila sp. (in: flies)]; adherens junction [Drosophila sp. (in: flies)]; plasma membrane (OFUT1 promotes transcytosis of Notch from the apical plasma membrane to the adherens junctions) [Drosophila sp. (in: flies)]
Names used: O-fucosyltransferase 1 [Drosophila sp. (in: flies), Mus musculus]; OFUT1 [Drosophila sp. (in: flies)]; Pofut1 [Mus musculus]

Stahl, M.; Uemura, K.; Ge, C.; Shi, S.; Tashima, Y.; Stanley, P. Roles of Pofut1 and O-fucose in mammalian Notch signaling (2008), J. Biol. Chem., 283, 13638-13651.
Organisms: Cricetulus griseus, Mus musculus
Function: malfunction (embryonic stem cells lacking Pofut1 are deficient in Notch ligand binding, have wild-type levels of cell surface Notch receptors. Pofut1-/- embryonic stem cells do not bind Notch ligands or exhibit Notch signaling. Overexpression of fucosyltransferase-defective Pofut1 R245A in Pofut1-/- cells partially rescues ligand binding and Notch signaling, but this effect is not specific. Under certain conditions, mammalian Notch receptors can bind Notch ligands and transduce a Notch signal in the absence of Pofut1 and O-fucose) [Mus musculus]; malfunction (siRNAs eliminating Pofut1 transcripts in CHO cells. CHO cells deficient in Pofut1 have reduced Notch signaling and ligand binding. Under certain conditions, mammalian Notch receptors can bind Notch ligands and transduce a Notch signal in the absence of Pofut1 and O-fucose) [Cricetulus griseus]; physiological function (Notch receptors require Pofut1 for the generation of optimally functional Notch receptors, but Pofut1 is not required for stable cell surface expression of Notch) [Cricetulus griseus, Mus musculus]
Source tissue: CHO cell (fucosylation-deficient Lec13 chinese hamster ovary cells have wild-type levels of Pofut1 and cell surface Notch receptors) [Cricetulus griseus]; embryonic stem cell (derived from blastocyst outgrowths) [Mus musculus]
Variants: R245A (is fucosylation-defective, has a dominant negative effect on wild-type Pofut1, since Pofut1 activity in Pofut1-/- cells expressing Pofut1 R245A is markedly reduced in the in vitro assay) [Mus musculus]
Cloning: embryonic stem cells transfected with wild-type or mutant R245A [Mus musculus]
Names used: Pofut1 [Cricetulus griseus, Mus musculus]; protein O-fucosyltransferase 1 [Cricetulus griseus, Mus musculus]

Vodovar, N.; Schweisguth, F. Functions of O-fucosyltransferase in Notch trafficking and signaling: Towards the end of a controversy? (2008), J. Biol., 7, 7-7.
Organisms: Drosophila sp. (in: flies)
Substrates and products: GDP-L-fucose + Notch -> ? (O-fucosylation of Notch, catalytic and non-catalytic activities)
Function: malfunction (in ofut1 mutant cells, Notch goes to the membrane, is internalized and accumulates in an uncharacterized endocytic compartment. Knockdown of Ofut1 using doublestranded RNA in cultured cells inhibits the secretion of a soluble version of the Notch extracellular domain. In ofut1 mutant cells, Notch does not accumulate at adherens junctions but instead accumulates into intracellular dots. A low level of Notch is also present at the surface of ofut1 mutant cells); physiological function (roles in the folding of Notch in the endoplasmic reticulum, in Notch-ligand binding and in endocytic trafficking of Notch. The carboxy-terminal extremity of Ofut1 contains a Lys-Asp-Glu-Leu (KDEL)-like motif that is dispensable for its catalytic activity but is required for both endoplasmic reticulum retention and function. Ofut1 is required only for Fringe-dependent signaling events)
Localisation: cell surface (cell surface accumulation of Notch in ofut1 mutant cells); endoplasmic reticulum (Ofut1 acts as a chaperone in the endoplasmic reticulum to promote the proper folding of the epidermal growth factor-like repeats of Notch, thereby ensuring its correct cell-surface localization and ligand-binding activity); Ofut1 is required for the proper distribution of Notch at adherens junction; soluble
Variants: R275A (is catalytically dead. Ofut1 and mutant both bind the Notch extracellular domain, and expression of the mutant in cultured cells can increase both the amount and the ligand-binding activity of secreted Notch extracellular domain. Complete loss of ofut1 activity results in a strong phenotype mimicking a loss of Notch activity that is rescued to larval viability by the expression of mutant R275A, it rescues Notch receptor activity in these ofut1 mutant cells and leads to phenotypes mimicking a loss of fringe activity)
Names used: O-fucosyltransferase; OFUT1

Okamura, Y.; Saga, Y. Pofut1 is required for the proper localization of the Notch receptor during mouse development (2008), Mech. Dev., 125, 663-673.
Organisms: Mus musculus
Function: malfunction (Pofut1-null mouse shows a similar phenotype to the RBP-Jk null mouse. Cardiac development in the Pofut1-/- mice is severely affected in valve formation, which is characterized in the lack of mesenchymal cells as seen in RBP-Jk null embryos and embryonic development is arrested at E9.0. Pofut1-null cells do not possess normally localized Notch1 receptors. Abnormal accumulation of the Notch1 receptor in the endoplasmic reticulum and cytoplasm in Pofut1-null mouse embryos); physiological function (Pofut1 is required for Notch signaling upstream of NICD1)
Source tissue: embryo (presomitic mesoderm)
Names used: Pofut1; protein O-fucosyltransferase 1

Yao, D.; Huang, Y.; Huang, X.; Wang, W.; Yan, Q.; Wei, L.; Xin, W.; Gerson, S.; Stanley, P.; Lowe, J.B.; Zhou, L. Protein O-fucosyltransferase 1 (Pofut1) regulates lymphoid and myeloid homeostasis through modulation of Notch receptor ligand interactions (2011), Blood, 117, 5652-5662.
Organisms: Mus musculus
Protein: floxed Pofut1 (Pofut1F/F) mice and Pofut1 heterozygous mice (Pofut1+/-)
Function: malfunction (mice lacking Pofut1 show myeloid hyperplasia and impaired lymphopoiesis. Mx-Cre/Pofut1F/F mice splenomegaly show in the bone marrow a decrease in T and B lymphocytes and an expansion of mature granulocytes and myeloid progenitors, mutant mice phenotypes, detailed overview. Mx-Cre/Pofut1F/F marrow progenitors have defective T lymphopoiesis and enhanced myeloid development in vitro that is correlated with decreased Notch ligand binding.. Defective T-cell development and myeloid hyperplasia are rescued by reinstating Notch1 signaling. Heterozygosity of Pofut1 affects rescue of FX-/- mice myeloid hyperplasia by exogenous fucose)
Source tissue: bone marrow
Variants: generation of Pofut1+/-/FX-/- mutant mice
Names used: Pofut1; protein O-fucosyltransferase 1

Rana, N.A.; Haltiwanger, R.S. Fringe benefits: functional and structural impacts of O-glycosylation on the extracellular domain of Notch receptors (2011), Curr. Opin. Struct. Biol., 21, 583-589.
Organisms: Drosophila melanogaster, Mus musculus
Substrates and products: Pofut1 adds fucose to Ser or Thr in the C2-x-x-x-x-(S/T)-C3 consensus sequence. Eliminating any of three highly conserved O-fucose sites at EGF 12, 26, or 27 within mouse Notch1 alters activity. [Mus musculus]
Function: malfunction (elimination of Pofut1 in mice has a profound effect on ligand binding in both embryonic stem cells and lymphoid cells. A small decrease in cell surface expression of Notch proteins is seen in embryonic stem cells lacking Pofut1 and in somites from mice with a hypomorphic allele of Pofut1, cax) [Mus musculus]; O-glycome of Drosophila melanogaster by mass spectrometry, using beta-elimination to release the O-linked sugar modifications from total protein extracts of fly embryos, overview [Drosophila melanogaster]; physiological function (O-fucosylation is universally required for all Notch signaling. O-Fucose and O-glucose glycans on Notch occur at specific consensus sequences within the context of EGF repeats, which make up the majority of the Notch extracellular domain. Molecular mechanisms by which O-fucose and O-glucose glycans affect Notch function) [Mus musculus]; physiological function (O-fucosylation is universally required for all Notch signaling. O-Fucose and O-glucose glycans on Notch occur at specific consensus sequences within the context of EGF repeats, which make up the majority of the Notch extracellular domain. Ofut1 might have a chaperone-like activity in Drosophila that is required for cell-surface expression of Notch in flies. Molecular mechanisms by which O-fucose and O-glucose glycans affect Notch function, overview) [Drosophila melanogaster]
Localisation: endoplasmic reticulum lumen [Mus musculus]; soluble [Mus musculus]
Names used: O-fucosyltransferase 1 [Drosophila melanogaster]; OFUT1 [Drosophila melanogaster]; Pofut1 [Mus musculus]; protein O-fucosyltransferase 1 [Mus musculus]

Chen, C.I.; Keusch, J.J.; Klein, D.; Hess, D.; Hofsteenge, J.; Gut, H. Structure of human POFUT2: insights into thrombospondin type 1 repeat fold and O-fucosylation (2012), EMBO J., 31, 3183-3197.
Organisms: Homo sapiens
Protein: POFUT2 (Q9Y2G5) (wild-type POFUT2 and high mannose type DelTA21-POFUT2)
Reaction and mechanism: GDP-beta-L-fucose + PCQNGGSCKDQL = PCQNGGS(O-beta-L-fucosyl)-CKDQL + GDP (catalytic mechanism and substrate specificity, overview)
Natural substrates and products: GDP-fucose + TSR4 -> GDP + fucosyl-TSR4
Substrates and products: GDP-fucose + TSR4 -> GDP + fucosyl-TSR4 (GDP-fucose binding mode, overview. Activity with recombinant TSR4 mutants expressed in HEK293Tcells)
Metals and ions: Ca2+ (activates, but less effectiv than Mg2+ and Mn2+); Mg2+ (activates); Mn2+ (activates, but less effectiv than Mg2+)
Inhibitors (-): EDTA; Zn2+ (complete inhibition)
KM: steady-state kinetic measurements of wild-type and mutant POFUT2; 0.0098 mM for GDP-fucose (pH and temperature not specified in the publication); 0.0295 mM for TSR4 (pH and temperature not specified in the publication)
kcat: 2.4 s-1 for GDP-fucose (pH and temperature not specified in the publication); 2.4 s-1 for TSR4 (pH and temperature not specified in the publication)
Function: evolution (POFUT2 belongs to the classical GT-B fold family of glycosyltransferases with two closely interacting Rossmann-like domains. POFUT2 shows a variation of the classical GT-B fold); recognition of a small conserved 3D structural motif and mechanism of enzyme-protein substrate specificity. POFUT2 features a unique loop, residues 265-285, located on the opposite side of the large cleft, which protrudes from the C-terminal domain and which is attached to the N-terminal domain via a completely conserved tryptophan residue, W273 is involved in controlling movements of the N- and C-terminal domain relative to each other during the catalytic cycle, and 90% activity is lost in mutant W273A. Structure-function analysis of POFUT2 and comparison to POFUT1; physiological function (protein O-fucosyltransferase 2 catalyzes the protein O-fucosylation, a post-translational modification found on serine/threonine residues of thrombospondin type 1 repeats)
Variants: D297A (site-directed mutagenesis, the mutant shows 15% activity compared to the wild-type enzyme); E396A (site-directed mutagenesis, the mutant shows 8% activity compared to the wild-type enzyme); E54A (site-directed mutagenesis, inactive mutant); R294A (site-directed mutagenesis, inactive mutant); W273a (site-directed mutagenesis, W273 is involved in controlling movements of the N- and C-terminal domain relative to each other during the catalytic cycle, and 90% activity is lost in mutant W273A)
Names used: POFUT2; protein O-fucosyltransferase 2

Al-Shareffi, E.; Chaubard, J.L.; Leonhard-Melief, C.; Wang, S.K.; Wong, C.H.; Haltiwanger, R.S. 6-Alkynyl fucose is a bioorthogonal analog for O-fucosylation of epidermal growth factor-like repeats and thrombospondin type-1 repeats by protein O-fucosyltransferases 1 and 2 (2013), Glycobiology, 23, 188-198.
Organisms: Mus musculus
Substrates and products: GDP-6-alkynyl fucose + protein -> ? (6-alkynyl fucose is efficiently incorporated onto EGF repeats, TSRs, and N-glycan on Lfng and N-glycans on a number of proteins in crude lysates of CHO cells, e.g. the O-fucosylation site in EGF3 of mouse Notch1 and elongated by Lfng, mass spectrometry analysis, overview. Using the Cu(I)-catalyzed azide-alkyne cycloaddition (CuAAC), or click reaction, azido-biotin allows tagging and detection of 6AF-modified proteins); GDP-fucose + TSR1 -> GDP + fucosyl-TSR1; GDP-fucose + TSR2 -> GDP + fucosyl-TSR2; GDP-fucose + TSR3 -> GDP + fucosyl-TSR3; protein O-fucosyltransferase 1 and protein O-fucosyltransferase 2 add O-linked fucose at distinct consensus sequences in properly folded epidermal growth factor (EGF)-like repeats and thrombospondin type-1 (TSR) repeats, respectively
Function: malfunction (elimination of Pofut1 in mice causes embryonic lethality with Notch-like phenotypes, elimination of Pofut2 results in an early embryonic lethal phenotype in mice); physiological function (O-fucosylation of Notch is essential for its function)
Names used: Pofut1; POFUT2; protein O-fucosyltransferases 1; protein O-fucosyltransferases 2

Ishikawa, H.; Ayukawa, T.; Nakayama, M.; Higashi, S.; Kamiyama, S.; Nishihara, S.; Aoki, K.; Ishida, N.; Sanai, Y.; Matsuno, K. Two pathways for importing GDP-fucose into the endoplasmic reticulum lumen function redundantly in the O-fucosylation of notch in Drosophila (2010), J. Biol. Chem., 285, 4122-4129.
Organisms: Drosophila melanogaster
Function: physiological function (Notch is a transmembrane receptor that shares homology with proteins containing epidermal growth factor-like repeats and mediates the cell-cell interactions necessary for many cell fate decisions. O-fucosyltransferase 1 catalyzes the O-fucosylation of these epidermal growth factor-like repeats. This O-fucose elongates, resulting in an O-linked tetrasaccharide that regulates the signaling activities of Notch. Fucosylation occurs in the lumen of the endoplasmicreticulum and Golgi. GDP-fucose uptake into the ER and Golgi is essential for fucosylation, Efr, a multifunctional nucleotide sugar transporter, and Golgi GDP-fucose transporter Gfr are involved in the biosynthesis of heparan sulfate-glycosaminoglycan chains and the O-fucosylation of Notch. Gfr but not Efr is crucial for the fucosylation of N-glycans, overview)
Localisation: endoplasmic reticulum lumen; Golgi apparatus
Names used: O-fucosyltransferase 1

Lira-Navarrete, E.; Valero-Gonzalez, J.; Villanueva, R.; Martinez-Julvez, M.; Tejero, T.; Merino, P.; Panjikar, S.; Hurtado-Guerrero, R. Structural insights into the mechanism of protein O-fucosylation (2011), PLoS ONE, 6, e25365.
Organisms: Caenorhabditis elegans
Protein: pfut-1 (Q18014)
Natural substrates and products: POFUT1s bind GDP-fucose and EGF repeats, and transfer this monosaccharide into small EGF repeats producing GDP during the reaction
Metals and ions: Mn2+ (activates transfer of fucose from DP-fucose to small EGF repeats); Mg2+ is not required for catalytic activity by POFUT1, glycosyltransferases adopting GT-B folds are metal-independent
Function: evolution (CePOFUT1 is a member of the GT65 family and contains four conserved disulfide bridges through the GT65 family); GDP-fucose is bound in a conserved cavity formed mainly by amino acids from the C-terminal domain, it is localised in the interface where the two domains face each other, localisation of EGF repeat binding site in CePOFUT1, active site and ligand binding structure analysis, detailed overview
Localisation: endoplasmic reticulum
Variants: D242A (site-directed mutagenessis, altered mutant temperature dependence and GDP-fucose/GDP dissociation constants compared to the wild-type, the mutant shows about 10% increased activity compared to the wild-type enzyme); D244A (site-directed mutagenessis, altered mutant temperature dependence and GDP-fucose/GDP dissociation constants compared to the wild-type, the mutant shows reduced activity compared to the wild-type enzyme); D309N (site-directed mutagenessis, altered mutant temperature dependence and GDP-fucose/GDP dissociation constants compared to the wild-type, the mutant shows reduced activity compared to the wild-type enzyme); F199A (site-directed mutagenessis, altered mutant temperature dependence and GDP-fucose/GDP dissociation constants compared to the wild-type, the mutant shows reduced activity compared to the wild-type enzyme); F261A (site-directed mutagenessis, altered mutant temperature dependence and GDP-fucose/GDP dissociation constants compared to the wild-type, the mutant shows reduced activity compared to the wild-type enzyme); F357A (site-directed mutagenessis, altered mutant temperature dependence and GDP-fucose/GDP dissociation constants compared to the wild-type, the mutant shows reduced activity compared to the wild-type enzyme); mutants R40A, N43A and R240A/K are more stable while F199A, D309N, D242A, D244A, W245A, F261A and F357A are less stable than the wild-type. Mutants R40A, R240A/K, W245A and F357A show a decrease in binding to GDP, from this group, R40A and W245A bind better to GDP than F357A, R240K and R240A, with the latter being impaired in binding; N43A (site-directed mutagenessis, altered mutant temperature dependence and GDP-fucose/GDP dissociation constants compared to the wild-type, the mutant shows highly reduced activity compared to the wild-type enzyme); R240A (site-directed mutagenessis, altered mutant temperature dependence and GDP-fucose/GDP dissociation constants compared to the wild-type, inactive mutant); R240K (site-directed mutagenessis, altered mutant temperature dependence and GDP-fucose/GDP dissociation constants compared to the wild-type, inactive mutant); R40A (site-directed mutagenessis, altered mutant temperature dependence and GDP-fucose/GDP dissociation constants compared to the wild-type, the mutant shows reduced activity compared to the wild-type enzyme); W245A (site-directed mutagenessis, altered mutant temperature dependence and GDP-fucose/GDP dissociation constants compared to the wild-type, the mutant shows reduced activity compared to the wild-type enzyme)
Subunits: the N- and the C-terminal domains adopt Rossmann-like folds, which are formed by a central beta-sheet surrounded by alpha-helices on both sides and these constitute the typical signature of a GT-B fold. The donor sugar, GDP-fucose, is localised in the interface where the two domains face each other
pH optimum: 7.5 (assay at)
Temperature optimum: 25 °C (assay at)
Thermal stability: 50-55 °C (dependent on ligands present, Mn2+ shifts the optimum to 50°C, GDP to 55°C, overview)
Crystal structure: purified recombinant truncated enzyme in apoform or complex with GDP-fucose, or GDP, or GDP and Mn2+, sitting drop method, 0.001 ml of 30 mg/ml protein is mixed with 0.001 ml of precipitant solution containing 100 mM HEPES, 100 mM MgCl2, 20% PEG 3350, pH 7.5, with or without 5 mM GDP, or 100 mM HEPES, 2% PEG 400, 1.8 M ammonium sulfate, pH 6.5, or 100 mM BIS-TRIS, 2 M ammonium sulfate, pH 6.0, 18°C, two crystals forms, X-ray diffraction structure determination and analysis at 1.54-2.60 A resolution
Cloning: expression of a truncated form of CePOFUT1, comprising amino acids 26-382, excluding the signal sequence and the retention endoplasmic reticulum localisation sequence, as a secreted protein in Pichia pastoris
Purification: recombinant truncated POFUT1_26-382 from Pichia pastoris by affinity and ion exchange chromatography and gel filtration
Names used: Pofut1; protein O-fucosyltransferase 1